# 3-(2-hydroxyphenyl)propanoate:NAD+ oxidoreductase
KEGG reaction R03709

Equation
3-(2-Hydroxyphenyl)propanoate + NAD+ <=> trans-2-Hydroxycinnamate + NADH + H+

Compounds
NAD+ (C00003, C21H28N7O14P2)
NADH (C00004, C21H29N7O14P2)
H+ (C00080, H)
3-(2-Hydroxyphenyl)propanoate (C01198, C9H10O3)
trans-2-Hydroxycinnamate (C01772, C9H8O3)

Substrate-product pairs
NAD+ / NADH (RC00001)
3-(2-Hydroxyphenyl)propanoate / trans-2-Hydroxycinnamate (RC00669)

Pathways
Phenylalanine metabolism (map00360)
Metabolic pathways (map01100)
Microbial metabolism in diverse environments (map01120)

Enzymes
2-coumarate reductase (EC 1.3.1.11)

Cross-references
RHEA: 21447
